Proteins that act on one lipid class (a kind of Ceramide phosphate), from SwissLipids.
SMILES: CCCCCCCCCCCCC\C=C\[C@@H](O)[C@H](COP([O-])([O-])=O)NC([*])=O

Proteins acting on it or on its members in Rattus norvegicus (Rat): Plpp1 (Phospholipid phosphatase 1)
Proteins acting on it or on its members in Mus musculus (Mouse): Agk (Acylglycerol kinase, mitochondrial)
Proteins acting on it or on its members in Homo sapiens (Human): PLPP1 (Phospholipid phosphatase 1), PLPP3 (Phospholipid phosphatase 3)

Name of this entry: Ceramide phosphate (d18:1(4E)).